Regulon: SCO3129 regulon
Organism: Streptomyces coelicolor A3(2)
Source: Abasy Atlas

Repressed targets (3):
- SCO3128: strong evidence
- SCO3129: strong evidence
- SCO3130: strong evidence
